Organism: Homo sapiens

Complexes listed under this subunit:
1. [this subunit] x4 [PDB; PDB:1fuj]

Subunit: PRTN3